hsa-miR-135b-5p
Homo sapiens, miRTarBase

Content: experimentally tested microRNA to target interactions; genes are those of the organism named

Repressed targets with strong evidence (23):
- ACVR1B (activin A receptor type 1B): ChIP-seq, Luciferase reporter assay, qRT-PCR, Western blot (site UAUAUUAUAACUUUGAAGCCAUA, UAUAUAAUAACUUUGAUGGCUUA); PMID 24802670
- APC (APC regulator of Wnt signaling pathway): Luciferase reporter assay, qRT-PCR (site UUGUUAGAGGGUUUUUGUUCUGGAAGCCAUA, UAGGAAAAAAAUAGUAAAGCCAAG); PMID 18632633
- BMPR2 (bone morphogenetic protein receptor type 2): ChIP-seq, Luciferase reporter assay, qRT-PCR, Western blot (site UUAGUUAUAACUAAAAAGCCAUG, UUAGUUAUAACUAAAAUGGCUUG); PMID 24802670
- CASR (calcium sensing receptor): Western blot; Luciferase reporter assay; PMID 23340180, 25320245
- CYLD (CYLD lysine 63 deubiquitinase): Immunofluorescence, Immunohistochemistry (IHC), In situ hybridization, Luciferase reporter assay, qRT-PCR, Western blotting (site AUGUUUUGUUUAAUAACAGCCAUAG); PMID 33990540
- EVI5 (ecotropic viral integration site 5): Western blot, Luciferase reporter assay (site AAGCCAU); PMID 25537516
- FOXO1 (forkhead box O1): Flow, Luciferase reporter assay, Western blot (site AUGGCUU, GGUAAGG); Flow, Luciferase reporter assay, Western blot, qrt-pcr (site UGCUAUAAUUGUAUAAAGCCAUA); PMID 26617737, 31416776
- HIF1A (hypoxia inducible factor 1 subunit alpha): Immunofluorescence, In situ hybridization, Luciferase reporter assay, qRT-PCR; PMID 32085620
- KLF4 (KLF transcription factor 4): Luciferase reporter assay, Microarray, qRT-PCR; PMID 20981674
- LZTS1 (leucine zipper tumor suppressor 1): Immunohistochemistry, Luciferase reporter assay, qRT-PCR, Western blot; PMID 23695671
- MAFB (MAF bZIP transcription factor B): Luciferase reporter assay, Microarray, qRT-PCR; PMID 20981674
- MEF2C (myocyte enhancer factor 2C): Luciferase reporter assay, qRT-PCR (site ugaaaagccaua, ugaaaagttgua); PMID 26184978
- MID1 (midline 1): Luciferase reporter assay, Western blot (site ccaaacaucccaugucaAGCCAUc); PMID 23623609
- MTCH2 (mitochondrial carrier 2): Luciferase reporter assay, Western blot (site aggguUAGGGAUGCGACCAGAAGCUCAUg); PMID 23623609
- MUL1 (mitochondrial E3 ubiquitin protein ligase 1): Immunofluorescence, Immunohistochemistry (IHC), Immunoprecipitaion (IP), Microarray, Western blotting (site AGGGGAGGAAAGGCUG); PMID 34140641
- PPM1E (protein phosphatase, Mg2+/Mn2+ dependent 1E): qRT-PCR, Western blot; PMID 27661114, 28423719
- PPP2R5C (protein phosphatase 2 regulatory subunit B'gamma): Luciferase reporter assay, qRT-PCR, Western blot (site UCUUGUGUGUACCUAAAGCCAUA, UCUUGUGUGUACCUAACCGGCCC); PMID 23594704
- RECK (reversion inducing cysteine rich protein with kazal motifs): Western blot, Luciferase reporter assay (site AGCCAU); PMID 25537516
- SMAD5 (SMAD family member 5): Luciferase reporter assay, Microarray, qRT-PCR, Western blot; ChIP-seq, Luciferase reporter assay, qRT-PCR, Western blot (site AUAUUGUGCUUUUGAAAGCCAUA, AUAUUGUGCUUUUGAAUGGCUUA); PMID 24223191, 24802670
- STAT3 (signal transducer and activator of transcription 3): Immunofluorescence, Immunohistochemistry (IHC), In situ hybridization, Luciferase reporter assay, qRT-PCR, Western blotting; PMID 33990540
- STAT6 (signal transducer and activator of transcription 6): Luciferase reporter assay (site GGGGUCAUAGAUCCU--AAGCCAUA, GGGGUCACAGAUCCU--AAGUUAUA); PMID 26870245
- TGFBR1 (transforming growth factor beta receptor 1): ChIP-seq, Luciferase reporter assay, qRT-PCR, Western blot (site UAUGUGGUAUUCUGUAAGCCAUU, UAUGUGGUAUUCUGUAUGGCUUU); PMID 24802670
- THBS2 (thrombospondin 2): Luciferase reporter assay; PMID 27157622

Tested and not found to be a functional target (2):
- RUNX2 (RUNX family transcription factor 2): qRT-PCR; PMID 19795981
- BGLAP (bone gamma-carboxyglutamate protein): qRT-PCR; PMID 19795981

Weak evidence from HITS-CLIP, PMID 19536157 (5):
AMOTL2 TRIM66 PCTP WDR82P1 SNED1

Weak evidence from HITS-CLIP, PMID 23313552 (6):
CEP135 MBNL1 MPL NSA2 SKIL USP9Y

Weak evidence from HITS-CLIP, PMID 23706177 (2):
- SLC19A3 (solute carrier family 19 member 3)
- COX6B1 (cytochrome c oxidase subunit 6B1)

Weak evidence from HITS-CLIP, PMID 23824327 (9):
CCDC85C, CENPN, LAX1, LRRC15, PEX2, PIAS4, RAB3GAP2, SCYL3, TNPO2

Weak evidence from HITS-CLIP, PMID 27418678 (2):
- LDHA (lactate dehydrogenase A)
- ATXN7L1 (ataxin 7 like 1)

Weak evidence from PAR-CLIP, PMID 20371350 (5):
- CAPZA2 (capping actin protein of muscle Z-line subunit alpha 2)
- HMGB2 (high mobility group box 2)
- ZNF107 (zinc finger protein 107)
- ZNF468 (zinc finger protein 468)
- ZNF846 (zinc finger protein 846)

Weak evidence from PAR-CLIP, PMID 21572407 (4):
ARC HEYL KIAA1143 SLC39A6

Weak evidence from PAR-CLIP, PMID 22012620 (3):
DPP8, GNL1, TRIM4

Weak evidence from PAR-CLIP, PMID 22100165 (10):
APOA1 CDR1 GAGE1 IL17RA KIF6 PCP4L1 PIP5K1A TOX4 TTLL7 VNN3P

Weak evidence from PAR-CLIP, PMID 22291592 (2):
- GATA6 (GATA binding protein 6)
- KIAA1958 (KIAA1958)

Weak evidence from PAR-CLIP, PMID 23446348 (4):
BIRC5, MARCKS, NHS, ZNF805

Weak evidence from PAR-CLIP, PMID 23592263 (1):
NUFIP2

Weak evidence from PAR-CLIP, PMID 24398324 (3):
MYC, XBP1P1, TXNIP

Weak evidence from PAR-CLIP, PMID 26701625 (2):
- TRAF6 (TNF receptor associated factor 6)
- ZNF609 (zinc finger protein 609)

Weak evidence from PAR-CLIP, PMID 27292025 (1):
POLH

Weak evidence from qRT-PCR, PMID 19795981 (2):
- SP7 (Sp7 transcription factor)
- IBSP (integrin binding sialoprotein)

Weak evidence from qRT-PCR, PMID 26437223 (1):
- ADAM12 (ADAM metallopeptidase domain 12)
